MNXR194790: molybdenum cofactor cytidylyltransferase

Reaction: MocA-M2 (MNXM1137196) + PaoD (MNXM1137204) = Enzyme-ligand complex (MNXM162296)
Not balanced or not checked.
Compounds:
- MocA-M2 (MNXM1137196; sabiorkM:31436)
- PaoD (MNXM1137204; sabiorkM:31444)
- Enzyme-ligand complex (MNXM162296; sabiorkM:29030)
EC numbers: 2.7.7.76 (molybdenum cofactor cytidylyltransferase)

The same reaction in each source database:
- SABIO-RK 15330: MocA-M2 + PaoD = Enzyme-ligand complex
